translocator protein PopB PepB (popB, PA1708); also called pepB

Organism: Pseudomonas aeruginosa PAO1
Location: Extracellular
General function: translocation of peptides or proteins into host, pathogenesis
Specific function: chaperone binding